Organism: Homo sapiens
Source: CollecTRI2
Regulator class: candidate transcription cofactor
Content: signed links from curated resources and from text mining of abstracts (ExTRI2); counts in brackets are statements of an increase or a decrease

Activated targets (16):
- BMP2 (bone morphogenetic protein 2): ExTRI2; PMID 38127838
- CDH2 (cadherin 2): ExTRI2; PMID 11232642
- RAC1 (Rac family small GTPase 1): ExTRI2 (8 up, 0 down); PMID 11817894, 12149262, 18212043, 11844789, 23230270, 21849478
- NTN1 (netrin 1): ExTRI2 (2 up, 0 down); PMID 26882243, 29590626, 20609112
- HSPB2 (heat shock protein family B (small) member 2): ExTRI2; PMID 23538444
- TRIO (trio Rho guanine nucleotide exchange factor): ExTRI2; PMID 30177526
- CTNNB1 (catenin beta 1): ExTRI2; PMID 11232642
- SPARC (secreted protein acidic and cysteine rich): ExTRI2; PMID 38127838
- BGLAP (bone gamma-carboxyglutamate protein): ExTRI2; PMID 38127838
- MUC2 (mucin 2, oligomeric mucus/gel-forming): ExTRI2; PMID 10353603
- CDC42 (cell division cycle 42): ExTRI2 (3 up, 0 down); PMID 11817894
- GSK3B (glycogen synthase kinase 3 beta): ExTRI2; PMID 23538444
- SRC (SRC proto-oncogene, non-receptor tyrosine kinase): ExTRI2; PMID 23291093, 15494734
- SPP1 (secreted phosphoprotein 1): ExTRI2; PMID 38127838
- PLCG1 (phospholipase C gamma 1): ExTRI2; PMID 31061203
- NOS3 (nitric oxide synthase 3): ExTRI2; PMID 24928309

Repressed targets (13):
- CDK1 (cyclin dependent kinase 1): ExTRI2; PMID 10348349
- CEACAM3 (CEA cell adhesion molecule 3): ExTRI2; PMID 26345965
- CREB1 (cAMP responsive element binding protein 1): ExTRI2; PMID 24966904
- GNRH1 (gonadotropin releasing hormone 1): ExTRI2; PMID 14750959, 11157077
- GSTM5 (glutathione S-transferase mu 5): ExTRI2; PMID 27096627
- INMT (indolethylamine N-methyltransferase): ExTRI2; PMID 27096627
- NEO1 (neogenin 1): ExTRI2 (0 up, 2 down); PMID 9121761, 32853179, 18702663, 33775822
- OLFM2 (olfactomedin 2): ExTRI2; PMID 27096627
- PDE1C (phosphodiesterase 1C): ExTRI2; PMID 27096627
- PODXL (podocalyxin like): ExTRI2 (1 up, 1 down); PMID 31083655
- RHOA (ras homolog family member A): ExTRI2; PMID 18653556
- TH (tyrosine hydroxylase): ExTRI2 (0 up, 2 down); PMID 15534618, 23738838
- UNC5B (unc-5 netrin receptor B): ExTRI2; PMID 21656855

Targets with no sign in the literature, given a positive sign by the database's default rules (9):
- CBLN4 (cerebellin 4 precursor): ExTRI2; PMID 24400119
- DRAXIN (dorsal inhibitory axon guidance protein): ExTRI2; PMID 29339781
- DRD1 (dopamine receptor D1): ExTRI2; PMID 28108253
- ESR1 (estrogen receptor 1): ExTRI2; PMID 4092577
- MAZ (MYC associated zinc finger protein): ExTRI2; PMID 11527412
- MYO10 (myosin X): ExTRI2; PMID 22349703
- NCK1 (NCK adaptor protein 1): ExTRI2; PMID 18616430
- PI4K2A (phosphatidylinositol 4-kinase type 2 alpha): ExTRI2; PMID 32553804
- PTK2 (protein tyrosine kinase 2): ExTRI2; PMID 15494734

Regulator: DCC (DCC netrin 1 receptor)
